SynGO synapse annotation of Pip5k1c
Organism: Mus musculus
Type: Gene Ontology causal activity model
Rationale: In fig 4b the authors use cortical cultures from control and knockout mice. Using transfected syaptopHlourin they demonstrated that endocytosis, as determined by quenching of pHlourin fluorescence is decreased in KO mice compared to control following a 10 Hz for 30 sec stimulus. In fig 4d they use the same experimental set up to demonstrate that endocytosis is decreased in the KO mice during stimulation. In fig 3C,D the authors demonstrate that synapses in the KO mice depress faster in response to a 20 Hz train of 1000 action potentials. fig 3E reveals that the readily-releasable pool of synaptic vesicles is smaller in the KO mice. In fig 5C, the increase in CCVs observed following stimulation of cortical neurons with KCl (driving synaptic vesicle release) is less in KO neurons than in control neurons.. Experimental description: From introduction, "Exons 2-6 of the PIPK1γ gene (Pip5k1c; hereafter referred to as PIPK1γ), which encode most of the catalytic region, were deleted by homologous recombination in mouse...".
Gene products: Pip5k1c

Annotated activities:
1. activity of Pip5k1c [PMID 15386003]
   part of: regulation of synaptic vesicle endocytosis (occurs in neocortex) [PMID 15386003]